Protein lipoylation via endogenous pathway in Thioalkalivibrio sulfidiphilus (strain HL-EbGR7)

Class: Protein modification

Sub-pathway: protein N(6)-(lipoyl)lysine from octanoyl-[acyl-carrier-protein]
Step 2 of 2: Lipoyl synthase, gene lipA (Tgr7_2696), UniProt B8GMV6, EC 2.8.1.8
  [[Fe-S] cluster scaffold protein carrying a second [4Fe-4S](2+) cluster] + N(6)-octanoyl-L-lysyl-[protein] + 2 oxidized [2Fe-2S]-[ferredoxin] + 2 S-adenosyl-L-methionine + 4 H(+) = [[Fe-S] cluster scaffold protein] + N(6)-[(R)-dihydrolipoyl]-L-lysyl-[protein] + 4 Fe(3+) + 2 hydrogen sulfide + 2 5'-deoxyadenosine + 2 L-methionine + 2 reduced [2Fe-2S]-[ferredoxin] [RHEA:16585]
  Cofactors: [4Fe-4S] cluster
  Location: Cytoplasm
  Evidence for the pathway: by sequence model
